Tomm34 (MGI:MGI:1914395)
GO-CAM causal activity model. Organism: Mus musculus.

Annotated activities:
- Tomm34 has protein binding; input Rabl2; occurs in testis [physical interaction: PMID 23055941]
Other statements:
- Tomm34 (located in mitochondrion) [high throughput direct assay: PMID 18614015]